MNXR186413: reaction in the MetaNetX namespace

Reaction: diphosphate + AMP + Hexanoyl-ACP = hexanoate + ATP + ACP
Not balanced or not checked.
Compounds:
- diphosphate (MNXM11; chebi:33019), HO7P2, charge -3, SMILES [H]OP(=O)([O-])OP(=O)([O-])[O-]
- AMP (MNXM728294; chebi:456215), C10H12N5O7P, charge -2, SMILES NC1=NC=NC2=C1N=CN2[C@@H]1O[C@H](COP(=O)([O-])[O-])[C@@H](O)[C@H]1O
- Hexanoyl-ACP (MNXM728621; seedM:cpd11472)
- hexanoate (MNXM1653; chebi:17120), C6H11O2, charge -1, SMILES CCCCCC(=O)[O-]
- ATP (MNXM3; chebi:30616), C10H12N5O13P3, charge -4, SMILES NC1=NC=NC2=C1N=CN2[C@@H]1O[C@H](COP(=O)([O-])OP(=O)([O-])OP(=O)([O-])[O-])[C@@H](O)[C@H]1O
- ACP (MNXM740696; seedM:cpd11493)

The same reaction in each source database:
- ModelSEED rxn45640: ATP + Hexanoate + ACP = PPi + AMP + 2 H+ + Hexanoyl-ACP
